EC 1.14.11.2, procollagen-proline dioxygenase (SABIO-RK enzyme)
Other names: procollagen-L-proline,2-oxoglutarate:oxygen oxidoreductase (4-hydroxylating); protocollagen hydroxylase; proline hydroxylase; proline,2-oxoglutarate 4-dioxygenase; collagen proline hydroxylase; hydroxylase, collagen proline; peptidyl proline hydroxylase; proline protocollagen hydroxylase; proline, 2-oxoglutarate dioxygenase; prolyl hydroxylase; prolylprotocollagen dioxygenase; prolylprotocollagen hydroxylase; protocollagen proline 4-hydroxylase; protocollagen proline dioxygenase; protocollagen proline hydroxylase; protocollagen prolyl hydroxylase; prolyl 4-hydroxylase; prolyl-glycyl-peptide, 2-oxoglutarate:oxygen oxidoreductase, 4-hydroxylating; procollagen-proline 4-dioxygenase
Class: Oxidoreductases > Acting on paired donors with incorporation of molecular oxygen > With 2-oxoglutarate as one donor, and incorporation of one atom of oxygen into each donor

Reactions measured:
- O2 + 2-Oxoglutarate + (Pro-Pro-Gly)5 <-> CO2 + Succinate + (Pro-4-hydroxy-Pro-Gly)5
- O2 + 2-Oxoglutarate + Procollagen L-proline <-> CO2 + Succinate + Procollagen trans-4-hydroxy-L-proline
- L-Proline + O2 + 2-Oxoglutarate <-> CO2 + Succinate + trans-4-Hydroxy-L-proline
- O2 + 2-Oxoglutarate + (Pro-Pro-Gly)10 <-> CO2 + Succinate + (Pro-4-hydroxy-Pro-Gly)10
- O2 + 2-Oxoglutarate + Polyproline <-> CO2 + Succinate + 4-Hydroxyprolyl-peptide
- O2 + 2-Oxoglutarate + (Ala-Thr-Pro-Pro-Pro-Val)3 <-> CO2 + Succinate + 4-Hydroxyprolyl-peptide
- O2 + 2-Oxoglutarate + Ser-Pro-Pro-Pro-Pro-Val-Ser-Pro-Pro-Pro-Val-Ser-Pro-Pro-Pro-Pro-Val <-> CO2 + Succinate + 4-Hydroxyprolyl-peptide
- O2 + 2-Oxoglutarate + Ser-Pro-Pro-Pro-Val-Tyr-Lys-Ser-Pro-Pro-Pro-Pro-Val-Lys-His-Tyr-Ser-Pro-Pro-Pro-Val <-> CO2 + Succinate + 4-Hydroxyprolyl-peptide
- O2 + 2-Oxoglutarate + (Pro-Ala-Pro-Lys)3 <-> CO2 + Succinate + 4-Hydroxyprolyl-peptide
- O2 + 2-Oxoglutarate + (Pro-Ala-Pro-Lys)10 <-> CO2 + Succinate + 4-Hydroxyprolyl-peptide
- O2 + 2-Oxoglutarate + (Ser-Pro-Lys-Pro-Pro)5 <-> CO2 + Succinate + 4-Hydroxyprolyl-peptide
- O2 + 2-Oxoglutarate + (Pro-Glu-Pro-Pro-Ala)5 <-> CO2 + Succinate + 4-Hydroxyprolyl-peptide
- O2 + 2-Oxoglutarate + (Ala-Pro-Gly)5 <-> CO2 + Succinate + (Ala-4-hydroxy-Pro-Gly)5
- O2 + 2-Oxoglutarate + (Pro-Ala-Gly)5 <-> CO2 + Succinate + (4-hydroxy-Pro-Ala-Gly)5
- O2 + 2-Oxoglutarate + Asp-Ala-Leu-Thr-Leu-Leu-Ala-Pro-Ala-Ala-Gly-Asp-Thr-Ile-Ile-Ser-Leu-Phe-Gly <-> CO2 + Succinate + Asp-Ala-Leu-Thr-Leu-Leu-Ala-4-hydroxy-Pro-Ala-Ala-Gly-Asp-Thr-Ile-Ile-Ser-Leu-Phe-Gly
- O2 + 2-Oxoglutarate + Asp-Leu-Asp-Leu-Glu-Met-Leu-Ala-Pro-Tyr-Ile-Pro-Met-Asp-Asp-Asp-Phe-Gln-Leu <-> CO2 + Succinate + 4-Hydroxyprolyl-peptide